# Kv4.1
Class: voltage-gated ion channel
Family: Voltage-gated potassium channels (Kv)
Genes: human KCND1; mouse Kcnd1; rat Kcnd1

Ligands:
Approved drug: fampridine (channel blocker, non-selective; pIC50 2.0; human; PMID 10729221)
Approved drug: fampridine (channel blocker; pIC50 2.0; mouse; PMID 11805342)
HmTx1 (channel blocker; pIC50 6.5; mouse; PMID 12065754)
tetraethylammonium (channel blocker; pIC50 2.0; human; PMID 12349911)